Pathway figure: Sophocarpine Alleviates Isoproterenol-Induced Kidney Injury by Suppressing Inflammation, Apoptosis, Oxidative Stress and Fibrosis
Paper: Sophocarpine Alleviates Isoproterenol-Induced Kidney Injury by Suppressing Inflammation, Apoptosis, Oxidative Stress and Fibrosis. Wei Zhou, et al. Molecules. 2022 Nov;27(22):7868. PMC9694211, F6

Caption: Graphical abstract of the effects of treatment with SOP on ISO-induced kidney injury: SOP could alleviate ISO-induced kidney injury by inhibiting inflammation, apoptosis, oxidative stress and fibrosis; the molecular mechanisms were suppression of the TLR-4/NF-κB and TGF-β1/Smad3 signaling pathways and activation of the Nrf2/HO-1 signaling pathway.
